7-cyano-7-deazaguanine biosynthesis in Psychrobacter arcticus (strain DSM 17307 / VKM B-2377 / 273-4)

Class: Purine metabolism

Member: 7-cyano-7-deazaguanine synthase, gene queC (Psyc_0771), UniProt Q4FTN4, EC 6.3.4.20
  7-carboxy-7-carbaguanine + NH4(+) + 2 ATP => 7-cyano-7-carbaguanine + 2 AMP + 2 diphosphate + 2 H(+) [RHEA:27982]
  7-carboxy-7-carbaguanine + ATP + H(+) => 7-carboxyadenylyl-7-carbaguanine + diphosphate [RHEA:85175]
  7-carboxyadenylyl-7-carbaguanine + NH4(+) => 7-amido-7-carbaguanine + AMP + 2 H(+) [RHEA:85179]
  7-amido-7-carbaguanine + ATP => 7-iminomethyladenylyl-7-carbaguanine + diphosphate [RHEA:85183]
  7-iminomethyladenylyl-7-carbaguanine => 7-cyano-7-carbaguanine + AMP + H(+) [RHEA:85187]
  Cofactors: Zn(2+)
  Function: Catalyzes the ATP-dependent conversion of 7-carboxy-7-deazaguanine (CDG) to 7-cyano-7-deazaguanine (preQ(0)).
  Evidence for the pathway: by sequence model
